Pathway: myo-inositol degradation into D-glucuronate
Organism: Bos taurus (Bovine)

Class: Polyol metabolism

Sub-pathway: D-glucuronate from myo-inositol
Step 1 of 1: Inositol oxygenase, gene MIOX, UniProt A7MBE4, EC 1.13.99.1
  myo-inositol + O2 = D-glucuronate + H2O + H(+) [RHEA:23696]
  Cofactors: Fe cation
  Location: Cytoplasm
